3-Hydroxy-1-indanone
KEGG compound C07720

Properties:
  Formula: C9H8O2
  Exact mass: 148.0524
  Mol weight: 148.16

Reactions:
  2 Indanone + Oxygen + 2 NADH + 2 H+ <=> 2 3-Hydroxy-1-indanone + 2 NAD+ (R05431, EC 1.14.12.-)
  2 Indanone + Oxygen + 2 NADPH + 2 H+ <=> 2 3-Hydroxy-1-indanone + 2 NADP+ (R05433, EC 1.14.12.-)

Pathways:
  Polycyclic aromatic hydrocarbon degradation (map00624)
  Microbial metabolism in diverse environments (map01120)

Cross-references:
  CAS: 26976-59-0
  PubChem: 9922
  ChEBI: 28438
  J-GLOBAL: J815.791J
